EC 4.1.3.24: malyl-CoA lyase (BRENDA)
Reaction: (S)-malyl-CoA = acetyl-CoA + glyoxylate
Class: Lyases > Carbon-carbon lyases > Oxo-acid-lyases
Synonyms: lyase, malyl coenzyme A, malyl coenzyme A lyase, L-malyl-CoA lyase/beta-methylmalyl-CoA lyase, L-malyl-coenzyme A/beta-methylmalyl-coenzyme A lyase, MCL, (3S)-malyl-coenzyme A lyase, (3S)-malyl-CoA lyase, malyl-CoA lyase, Mcl1, malyl-CoA/beta-methylmalyl-CoA lyase, malyl-CoA/beta-methylmalyl-CoA/citramalyl-CoA lyase, MCLC, L-malyl-CoA/beta-methylmalyl-CoA lyase, MCLR
BRENDA pathways: ethylmalonyl-CoA pathway; methylaspartate cycle
KEGG pathways: C5-Branched dibasic acid metabolism; Glyoxylate and dicarboxylate metabolism; Methane metabolism; Microbial metabolism in diverse environments
MetaCyc pathways: 3-hydroxypropanoate cycle; crotonyl-CoA/ethylmalonyl-CoA/hydroxybutyryl-CoA cycle (engineered); ethylmalonyl-CoA pathway; formaldehyde assimilation I (serine pathway); glyoxylate assimilation; itaconate degradation; methylaspartate cycle

Protein in Cereibacter sphaeroides: studied in [Tuboi 1965]; mcl1 (Q3J5L6) [Erb 2010, Zarzycki 2013]
Natural substrates and products in Cereibacter sphaeroides: (2R,3S)-2-methylmalyl-CoA <=> propanoyl-CoA + glyoxylate [Zarzycki 2013]; (S)-malyl-CoA <=> acetyl-CoA + glyoxylate [Zarzycki 2013]; malyl-CoA lyase is a promiscuous carbon-carbon bond lyase that catalyzes the reversible cleavage of structurally related CoA thioesters [Zarzycki 2013]
Substrates and products in Cereibacter sphaeroides: (3S)-3-carboxy-3-hydroxypropanoyl-CoA -> acetyl-CoA + glyoxylate [Tuboi 1965]; (3S)-malyl-CoA <=> acetyl-CoA + glyoxylate [Erb 2010]; beta-methylmalyl-CoA <=> glyoxylate + propionyl-CoA [Erb 2010]; (2R,3S)-2-methylmalyl-CoA <=> propanoyl-CoA + glyoxylate (the synthesis direction is preferred) [Zarzycki 2013]; (S)-malyl-CoA <=> acetyl-CoA + glyoxylate (the cleavage direction is preferred) [Zarzycki 2013]; modeling of binding structures of glyoxylate, acetyl-CoA, pyruvate, and Mg2+, overview [Zarzycki 2013]
Metals and ions in Cereibacter sphaeroides: Mg2+ (required) [Tuboi 1965]; Mg2+ (73% specific activity at 10 mM) [Erb 2010]; Mn2+ (100% specific activity at 10 mM) [Erb 2010]; Mg2+ (required, binding structure, coordination by Glu141 and Asp168, overview) [Zarzycki 2013]
Activators (+) in Cereibacter sphaeroides: acetate (growth of the mcl1::kan mutant on acetate is not rescued by the addition of glyoxylate, the mutant growth rates are comparable to those of the wild type on substrates downstream of the proposed metabolic block, i.e., malate and propionate plus bicarbonate) [Erb 2010]
Inhibitors (-) in Cereibacter sphaeroides: acetyl-CoA [Tuboi 1965]; Ca2+ (14% specific activity at 10 mM) [Erb 2010]; Co2+ (13% specific activity at 10 mM) [Erb 2010]; EDTA (1% specific activity at 10 mM) [Erb 2010]; Ni2+ (6% specific activity at 10 mM) [Erb 2010]; succinate (activity is downregulated 10fold) [Erb 2010]; oxalate [Zarzycki 2013]
KM in Cereibacter sphaeroides: 0.08 mM for (3S)-3-carboxy-3-hydroxypropanoyl-CoA [Tuboi 1965]; 0.01 mM for beta-methylmalyl-CoA (at 30°C) [Erb 2010]; 0.02 mM for (3S)-malyl-CoA (at 30°C) [Erb 2010]; 0.1 mM for acetyl-CoA (at 30°C) [Erb 2010]; 0.2 mM for propionyl-CoA (at 30°C) [Erb 2010]; 3.1 mM for glyoxylate (condensation of acetyl-CoA and glyoxylate, at 30°C) [Erb 2010]; 4.1 mM for glyoxylate (condensation of propionyl-CoA and glyoxylate, at 30°C) [Erb 2010]
kcat in Cereibacter sphaeroides: 2.5 s-1 for (3S)-malyl-CoA (at 30°C) [Erb 2010]; 2.8 s-1 for beta-methylmalyl-CoA (at 30°C) [Erb 2010]; 8.6 s-1 for acetyl-CoA (at 30°C) [Erb 2010]; 12 s-1 for propionyl-CoA (at 30°C) [Erb 2010]
Specific activity in Cereibacter sphaeroides: 4.1 µmol/min/mg (cleavage of (3S)-malyl-CoA) [Erb 2010]; 4.5 µmol/min/mg (cleavage of beta-methylmalyl-CoA) [Erb 2010]; 14 µmol/min/mg (condensation of acetyl-CoA and glyoxylate) [Erb 2010]; 20 µmol/min/mg (condensation of propionyl-CoA and glyoxylate) [Erb 2010]
Function in Cereibacter sphaeroides: metabolism (Mcl1 and Mcl2 together catalyze the apparent malate synthase activity during acetyl-CoA assimilation via the ethylmalonyl-CoA pathway. Mcl1 is a true (3S)-malyl-CoA lyase, catalyzing the Claisen condensation of acetyl-CoA with glyoxylate. Activity of the mcl1::kan mutant is not detected in cell extracts grown on succinate plus acetate. Apparent malate synthase activity is very low in cell extracts of the mcl1::kan and mcl2::kan mutants when grown on acetate or acetate plus succinate) [Erb 2010]; evolution (the enzyme belongs to the large superfamily of CitE-like enzymes, which includes the beta-subunit of citrate lyase (CitE), malyl-CoA thioesterases and other enzymes of unknown physiological function. The CitE-like enzyme superfamily also bears sequence and structural resemblance to the malate synthases. All of these different enzymes share highly conserved catalytic residues, although they catalyze distinctly different reactions: C-C bond formation and cleavage, thioester hydrolysis, or both (the malate synthases)) [Zarzycki 2013]; metabolism (the enzyme belongs to a group of organisms that lack isocitrate lyase. Therefore, they are unable to use the glyoxylate bypass to assimilate acetyl-CoA or other substrates that enter central carbon metabolism at the level of acetyl-CoA. Instead, they use the ethylmalonyl-CoA pathway for the assimilation of acetyl-CoA with the bifunctional enzyme catalyzing the cleavage of beta-methylmalyl-CoA and the synthesis of malyl-CoA) [Zarzycki 2013]; upon ligand binding, changes in the C-terminal domains of the enzyme results in closing of the active site, with the C-terminal domain of one monomer forming a lid over and contributing side chains to the active site of the adjacent monomer, overview [Zarzycki 2013]; physiological function (the enzyme from Rhodobacter sphaeroides is involved in the ethylmalonyl-CoA pathway for acetate assimilation) [Zarzycki 2013]
Subunits in Cereibacter sphaeroides: homohexamer (4 * 36800, by sequence analysis) [Erb 2010]; hexamer (6 * 36800, about, sequence calculation, dimer of trimers, elaborations on the canonical beta8/alpha8 TIM barrel fold and form hexameric assemblies. The trimeric assembly itself is a prerequisite for the catalytic activity) [Zarzycki 2013]
Molecular weight in Cereibacter sphaeroides: 36800 Da (4 * 36800, by sequence analysis) [Erb 2010]; 200000 Da (gel filtration) [Erb 2010]; 36800 Da (6 * 36800, about, sequence calculation, dimer of trimers, elaborations on the canonical beta8/alpha8 TIM barrel fold and form hexameric assemblies. The trimeric assembly itself is a prerequisite for the catalytic activity) [Zarzycki 2013]; 220000 Da (recombinant His10-tagged enzyme, gel filtration) [Zarzycki 2013]
Crystal structure in Cereibacter sphaeroides: purified recombinant His10-tagged enzyme alone or in complex with substrate propionyl-CoA, inhibitor oxalate, and magnesium ions, pH 7.5, X-ray diffraction structure determination and analysis at 2.5 A resolution, molecular replacement [Zarzycki 2013]
Cloning in Cereibacter sphaeroides: into pET16b and expressed as an N-terminal deca-His tag fusion protein in Escherichia coli BL21(DE3) cells [Erb 2010]; phylogenetic analysis, recombinant expression of His10-tagged enzyme in Escherichia coli [Zarzycki 2013]
Purification in Cereibacter sphaeroides: by affinity chromatography [Erb 2010]; recombinant His10-tagged enzyme from Escherichia coli [Zarzycki 2013]
Names used in Cereibacter sphaeroides: (3S)-malyl-CoA lyase [Erb 2010]; (3S)-malyl-coenzyme A lyase [Erb 2010]; malyl-CoA lyase [Erb 2010]; Mcl1 [Erb 2010]; L-malyl-CoA/beta-methylmalyl-CoA lyase (UniProt) [Zarzycki 2013]; MCL [Zarzycki 2013]; MCLR [Zarzycki 2013]

Protein in Chloroflexus aurantiacus: studied in [Herter 2001, Herter 2002]; mcl (S5N020) [Zarzycki 2013]
Natural substrates and products in Chloroflexus aurantiacus: (3S)-3-carboxy-3-hydroxypropanoyl-CoA -> acetyl-CoA + glyoxylate (enzyme in 3-hydroxypropionate cycle) [Herter 2001]; (3S)-3-carboxy-3-hydroxypropanoyl-CoA <=> acetyl-CoA + glyoxylate [Herter 2002]; (2R,3S)-2-methylmalyl-CoA <=> propanoyl-CoA + glyoxylate [Zarzycki 2013]; (S)-malyl-CoA <=> acetyl-CoA + glyoxylate [Zarzycki 2013]; the enzyme also catalzes the reversible cleavage of (S)-citramalyl-CoA to acetyl-CoA and pyruvate, reaction of EC 4.1.3.25. Malyl-CoA lyase is a promiscuous carbon-carbon bond lyase that catalyzes the reversible cleavage of structurally related CoA thioesters [Zarzycki 2013]
Substrates and products in Chloroflexus aurantiacus: (3S)-3-carboxy-3-hydroxypropanoyl-CoA -> acetyl-CoA + glyoxylate [Herter 2001]; (3S)-3-carboxy-3-hydroxypropanoyl-CoA <=> acetyl-CoA + glyoxylate (malyl-CoA) [Herter 2002]; propionyl-CoA + glyoxylate -> erythro-beta-methylmalyl-CoA [Herter 2002]; (2R,3S)-2-methylmalyl-CoA <=> propanoyl-CoA + glyoxylate (the synthesis direction is preferred) [Zarzycki 2013]; (S)-malyl-CoA <=> acetyl-CoA + glyoxylate (the cleavage direction is preferred) [Zarzycki 2013]; the enzyme also catalzes the reversible cleavage of (S)-citramalyl-CoA to acetyl-CoA and pyruvate, reaction of EC 4.1.3.25 [Zarzycki 2013]
Metals and ions in Chloroflexus aurantiacus: Mg2+ (10 mM stimulates 2fold) [Herter 2001]; Mg2+ (4 mM, requirement) [Herter 2002]; Mg2+ (required, binding structure, coordination by Glu157 and Asp184, overview) [Zarzycki 2013]
Inhibitors (-) in Chloroflexus aurantiacus: EDTA (inhibits at 1 mM) [Herter 2002]; oxalate [Zarzycki 2013]
KM in Chloroflexus aurantiacus: 0.005-0.5 mM for (3S)-3-carboxy-3-hydroxypropanoyl-CoA (pH 7.7, 55°C) [Herter 2001]; 0.061 mM for (3S)-3-carboxy-3-hydroxypropanoyl-CoA (pH 7.1, 55°C) [Herter 2002]; 0.089 mM for beta-methylmalyl-CoA (pH 7.1, 55°C) [Herter 2002]; 0.36 mM for acetyl-CoA (pH 7.1, 55°C) [Herter 2002]; 1.2 mM for propionyl-CoA (pH 7.1, 55°C) [Herter 2002]; 2 mM for glyoxylate (pH 7.1, 55°C) [Herter 2002]
kcat in Chloroflexus aurantiacus: 8.8 s-1 for (3S)-3-carboxy-3-hydroxypropanoyl-CoA (pH 7.1, 55°C) [Herter 2002]
Specific activity in Chloroflexus aurantiacus: 0.48 µmol/min/mg (acetyl-CoA condensation) [Herter 2002]; 0.5 µmol/min/mg (propionyl-CoA condensation) [Herter 2002]; 2.3 µmol/min/mg (L-malyl-CoA lyase activity) [Herter 2002]; 6.5 µmol/min/mg (beta-methylmalyl-CoA lyase activity) [Herter 2002]
Function in Chloroflexus aurantiacus: evolution (the enzyme belongs to the large superfamily of CitE-like enzymes, which includes the beta-subunit of citrate lyase (CitE), malyl-CoA thioesterases and other enzymes of unknown physiological function. The CitE-like enzyme superfamily also bears sequence and structural resemblance to the malate synthases. All of these different enzymes share highly conserved catalytic residues, although they catalyze distinctly different reactions: C-C bond formation and cleavage, thioester hydrolysis, or both (the malate synthases)) [Zarzycki 2013]; metabolism (the enzyme catalyzes three different steps in the 3-hydroxypropionate bi-cycle for autotrophic CO2 fixation, the tri-functionality of the MCLC underscores its key role for this pathway) [Zarzycki 2013]; upon ligand binding, changes in the C-terminal domains of the enzyme results in closing of the active site, with the C-terminal domain of one monomer forming a lid over and contributing side chains to the active site of the adjacent monomer, overview [Zarzycki 2013]; physiological function (the enzyme plays a crucial, multifunctional role in the 3-hydroxypropionate bi-cycle for autotrophic CO2 fixation in Chloroflexus aurantiacus) [Zarzycki 2013]
Subunits in Chloroflexus aurantiacus: x * 38000, alpha5 or alpha6, SDS-PAGE [Herter 2002]; hexamer (6 * 38400, about, sequence calculation, dimer of trimers, elaborations on the canonical beta8/alpha8 TIM barrel fold and form hexameric assemblies. The trimeric assembly itself is a prerequisite for the catalytic activity) [Zarzycki 2013]
Molecular weight in Chloroflexus aurantiacus: 38000 Da (x * 38000, alpha5 or alpha6, SDS-PAGE) [Herter 2002]; 210000 Da (gel filtration) [Herter 2002]; 38400 Da (6 * 38400, about, sequence calculation, dimer of trimers, elaborations on the canonical beta8/alpha8 TIM barrel fold and form hexameric assemblies. The trimeric assembly itself is a prerequisite for the catalytic activity) [Zarzycki 2013]; 228000 Da (recombinant enzyme, gel filtration) [Zarzycki 2013]
pH optimum in Chloroflexus aurantiacus: 7.5 [Herter 2001]; 7.1 (at 55°C) [Herter 2002]
pH range in Chloroflexus aurantiacus: 6.6-8.3 (half maximal activity at pH 6.6 and pH 8.3) [Herter 2001]
Temperature optimum in Chloroflexus aurantiacus: 70 °C [Herter 2002]
Thermal stability in Chloroflexus aurantiacus: 65 °C (stable for 20 min) [Herter 2002]
Crystal structure in Chloroflexus aurantiacus: purified recombinant enzyme, alone or in complex with substrate propionyl-CoA, inhibitor oxalate, and magnesium ions, pH 5.5, X-ray diffraction structure determination and analysis at 2.0 A resolution, molecular replacement modeling [Zarzycki 2013]
Cloning in Chloroflexus aurantiacus: expressed in Escherichia coli [Herter 2002]; phylogenetic analysis, recombinant expression in Escherichia coli [Zarzycki 2013]
Purification in Chloroflexus aurantiacus: recombinant enzyme from Escherichia coli [Zarzycki 2013]
Names used in Chloroflexus aurantiacus: L-malyl-CoA lyase/beta-methylmalyl-CoA lyase (the two enzymes are identical and both enzymatic reactions are catalysed by one single bifunctional enzyme) [Herter 2002]; malyl-CoA/beta-methylmalyl-CoA/citramalyl-CoA lyase (UniProt) [Zarzycki 2013]; MCL [Zarzycki 2013]; MCLC [Zarzycki 2013]

Protein in Methylorubrum extorquens: studied in [Fulton 1984, Hacking 1974, Salem 1973, Arps 1993, Okubo 2010]; strain AM1, i.e. Pseudomonas sp. strain AM1, a mutant of strain AM1 lacking the enzyme [Salem 1974, Hacking 1990]; mcl (C5B113) [Gonzalez 2017]
Natural substrates and products in Methylorubrum extorquens: the role in C1 metabolism, in organisms utilizing the Ser pathway, may be to provide the glyoxylate necessary to sustain operations of this pathway [Salem 1973]; (2S)-4-malyl-CoA <=> acetyl-CoA + glyoxylate [Gonzalez 2017]; acetyl-CoA + glyoxylate <=> (2S)-4-malyl-CoA [Gonzalez 2017]; propionyl-CoA + glyoxylate <=> (2S)-4-(beta-methyl)-malyl-CoA [Gonzalez 2017]
Substrates and products in Methylorubrum extorquens: (3S)-3-carboxy-3-hydroxypropanoyl-CoA -> acetyl-CoA + glyoxylate [Fulton 1984, Salem 1973, Salem 1974, Arps 1993]; (3S)-3-carboxy-3-hydroxypropanoyl-CoA <=> acetyl-CoA + glyoxylate [Hacking 1974, Hacking 1990]; acetyl-CoA + glyoxylate <=> (3S)-3-carboxy-3-hydroxypropanoyl-CoA [Hacking 1974, Hacking 1990]; beta-methylmalyl-CoA -> glyoxylate + propionyl-CoA [Okubo 2010]
Metals and ions in Methylorubrum extorquens: Co2+ (divalent cation required, Mg2+ or Co2+ is most effective) [Hacking 1974]; Mg2+ (Km: 1.2 mM) [Hacking 1974, Hacking 1990]; Mg2+ (divalent cation required, Mg2+ or Co2+ is most effective) [Hacking 1974, Hacking 1990]; Mn2+ (divalent cation required, 88% of the activation with Mg2+ and Co2+) [Hacking 1974, Hacking 1990]; Zn2+ (divalent cation required, 41% of the activation with Mg2+ and Co2+) [Hacking 1974, Hacking 1990]; Co2+ [Hacking 1990]; Mg2+ (dependent on) [Gonzalez 2017]
Inhibitors (-) in Methylorubrum extorquens: (2R)-4-malyl-CoA [Hacking 1974]; iodoacetate [Hacking 1974]; NEM [Hacking 1974]; PCMB [Hacking 1974]; Tris [Hacking 1974]; (2R)-4-malyl-CoA (competitive inhibitor) [Gonzalez 2017]
KM in Methylorubrum extorquens: 0.015 mM for acetyl-CoA [Hacking 1974, Hacking 1990]; 0.066 mM for (3S)-3-carboxy-3-hydroxypropanoyl-CoA [Hacking 1974, Hacking 1990]; 1.7 mM for glyoxylate [Hacking 1974, Hacking 1990]
Specific activity in Methylorubrum extorquens: 28.1 µmol/min/mg [Hacking 1990]
Expression in Methylorubrum extorquens: up-regulated (2.4-fold induction during growth on ethylamine) [Okubo 2010]
Subunits in Methylorubrum extorquens: homohexamer (6 * 34000, calculated from amino acid sequence) [Gonzalez 2017]
Molecular weight in Methylorubrum extorquens: 190000 Da (meniscus depletion method) [Hacking 1974, Hacking 1990]
pH optimum in Methylorubrum extorquens: 7.8 [Hacking 1974]
pH range in Methylorubrum extorquens: 6.5-10 (pH 6.5: about 55% of maximal activity, pH 10.0: about 45% of maximal activity) [Hacking 1974]
Thermal stability in Methylorubrum extorquens: 55 °C (irreversible loss of activity) [Hacking 1974, Hacking 1990]
Storage in Methylorubrum extorquens: -15°C, stable for several months [Hacking 1974, Hacking 1990]; 0-4°C, 2-3 weeks, stable [Hacking 1974, Hacking 1990]
Crystal structure in Methylorubrum extorquens: sitting drop vapor diffusion method, using 0.1 M HEPES pH 7.5, 30%(w/v) PEG 400, 0.2 M MgCl2 [Gonzalez 2017]
Cloning in Methylorubrum extorquens: expression in Escherichia coli [Arps 1993]; expressed in Escherichia coli Arctic Express (DE3) cells [Gonzalez 2017]
Purification in Methylorubrum extorquens: HisTrap column chromatography and Superdex 200 gel filtration [Gonzalez 2017]
Names used in Methylorubrum extorquens: malyl-CoA/beta-methylmalyl-CoA lyase (protein MclA2) [Okubo 2010]; MCL [Gonzalez 2017]

Protein in Rhodobacter capsulatus: studied in [Meister 2005]
Substrates and products in Rhodobacter capsulatus: acetyl-CoA + glyoxylate <=> L-malyl-CoA [Meister 2005]; propionyl-CoA + glyoxylate <=> erythro-beta-methylmalyl-CoA [Meister 2005]
Metals and ions in Rhodobacter capsulatus: Co2+ (stimulates) [Meister 2005]; Mg2+ (stimulates) [Meister 2005]; Mn2+ (stimulation by divalent ions, preference for Mn2+) [Meister 2005]
Inhibitors (-) in Rhodobacter capsulatus: EDTA [Meister 2005]
KM in Rhodobacter capsulatus: 0.015 mM for malyl-CoA [Meister 2005]; 0.021 mM for erythro-beta-methylmalyl-CoA [Meister 2005]; 0.14 mM for acetyl-CoA [Meister 2005]; 1.2 mM for glyoxylate [Meister 2005]
Specific activity in Rhodobacter capsulatus: 5.7 µmol/min/mg (cleavage of erythro-beta-methylmalyl-CoA) [Meister 2005]; 18 µmol/min/mg (cleavage of L-malyl-CoA) [Meister 2005]; 37 µmol/min/mg (condensation of acetyl-CoA with glyoxylate) [Meister 2005]
Source tissue in Rhodobacter capsulatus: culture condition:acetate-grown cell (malyl-CoA lyase activity is 20fold upregulated in acetate-grown cells versus glucose-grown cells) [Meister 2005]; culture condition:L-glucose-grown cell (malyl-CoA lyase activity is 20fold upregulated in acetate-grown cells versus glucose-grown cells) [Meister 2005]
Subunits in Rhodobacter capsulatus: hexamer (6 * 35000, SDS-PAGE) [Meister 2005]
Molecular weight in Rhodobacter capsulatus: 35000 Da (6 * 35000, SDS-PAGE) [Meister 2005]; 195000 Da (gel filtration) [Meister 2005]
Storage in Rhodobacter capsulatus: -20°C, 10% w/w glycerol, stable for several weeks [Meister 2005]
Names used in Rhodobacter capsulatus: L-malyl-coenzyme A/beta-methylmalyl-coenzyme A lyase [Meister 2005]

Protein in Pseudomonas sp.: Shaw strain MA [Hersh 1973, Hersh 1974]; studied in [Hacking 1974, Salem 1973]
Reaction and mechanism in Pseudomonas sp.: (S)-malyl-CoA = acetyl-CoA + glyoxylate (in the reverse direction ordered sequential mechanism with glyoxylate binding prior to acetyl-CoA) [Hersh 1974]
Natural substrates and products in Pseudomonas sp.: the specific activity of malyl-CoA lyase is severalfold higher when grown on C1 compounds than when grown on C2, C3 or C4 compounds [Salem 1973]
Substrates and products in Pseudomonas sp.: (3S)-3-carboxy-3-hydroxypropanoyl-CoA <=> acetyl-CoA + glyoxylate [Hersh 1973, Hacking 1974, Hersh 1974]; acetyl-CoA + glyoxylate <=> (3S)-3-carboxy-3-hydroxypropanoyl-CoA [Hersh 1973, Hacking 1974, Hersh 1974]; (3S)-3-carboxy-3-hydroxypropanoyl-CoA -> acetyl-CoA + glyoxylate [Salem 1973]
Inhibitors (-) in Pseudomonas sp.: acetyl-CoA (in direction of malyl-CoA cleavage: noncompetitive with respect to malyl-CoA) [Hersh 1974]; glycolate (in direction of malyl-CoA synthesis: competitive with respect to glyoxylate and noncompetitive with respect to acetyl-CoA.In direction of malyl-CoA cleavage: competitive with respect to malyl-CoA) [Hersh 1974]; oxalate (in direction of malyl-CoA synthesis: competitive with respect to glyoxylate and noncompetitive with respect to acetyl-CoA. In direction of malyl-CoA cleavage: competitive with respect to malyl-CoA) [Hersh 1974]; oxylate (in direction of malyl-CoA cleavage: competitive with respect to malyl-CoA) [Hersh 1974]; propionyl-CoA (in direction of malyl-CoA synthesis: uncompetitive with respect to glyoxylate and competitive with respect to acetyl-CoA. In direction of malyl-CoA cleavage: noncompetitive with respect to malyl-CoA) [Hersh 1974]
KM in Pseudomonas sp.: 0.035 mM for acetyl-CoA [Hersh 1973]; 0.1 mM for (3S)-3-carboxy-3-hydroxypropanoyl-CoA [Hersh 1973]; 0.8 mM for glyoxylate [Hersh 1973]
Specific activity in Pseudomonas sp.: 0.47 µmol/min/mg [Hersh 1973]

Protein in Chloroflexus aurantiacus OK-70-fl / DSM 636: studied in [Herter 2001]; mcl (S5N020) [Zarzycki 2013]
Natural substrates and products in Chloroflexus aurantiacus OK-70-fl / DSM 636: (3S)-3-carboxy-3-hydroxypropanoyl-CoA -> acetyl-CoA + glyoxylate (enzyme in 3-hydroxypropionate cycle) [Herter 2001]; (2R,3S)-2-methylmalyl-CoA <=> propanoyl-CoA + glyoxylate [Zarzycki 2013]; (S)-malyl-CoA <=> acetyl-CoA + glyoxylate [Zarzycki 2013]; the enzyme also catalzes the reversible cleavage of (S)-citramalyl-CoA to acetyl-CoA and pyruvate, reaction of EC 4.1.3.25. Malyl-CoA lyase is a promiscuous carbon-carbon bond lyase that catalyzes the reversible cleavage of structurally related CoA thioesters [Zarzycki 2013]
Substrates and products in Chloroflexus aurantiacus OK-70-fl / DSM 636: (3S)-3-carboxy-3-hydroxypropanoyl-CoA -> acetyl-CoA + glyoxylate [Herter 2001]; (2R,3S)-2-methylmalyl-CoA <=> propanoyl-CoA + glyoxylate (the synthesis direction is preferred) [Zarzycki 2013]; the enzyme also catalzes the reversible cleavage of (S)-citramalyl-CoA to acetyl-CoA and pyruvate, reaction of EC 4.1.3.25 [Zarzycki 2013]

Protein in Pseudomonas sp. MA: studied in [Salem 1973]
Natural substrates and products in Pseudomonas sp. MA: the specific activity of malyl-CoA lyase is severalfold higher when grown on C1 compounds than when grown on C2, C3 or C4 compounds [Salem 1973]
Substrates and products in Pseudomonas sp. MA: (3S)-3-carboxy-3-hydroxypropanoyl-CoA <=> acetyl-CoA + glyoxylate [Hersh 1973]; (3S)-3-carboxy-3-hydroxypropanoyl-CoA -> acetyl-CoA + glyoxylate [Salem 1973]

Protein in Hyphomicrobium sp. / Hyphomicrobium sp. X / Methylosinus trichosporium: studied in [Salem 1973]
Natural substrates and products in Hyphomicrobium sp. / Hyphomicrobium sp. X / Methylosinus trichosporium: the role in C1 metabolism, in organisms utilizing the Ser pathway, may be to provide the glyoxylate necessary to sustain operations of this pathway [Salem 1973]
Substrates and products in Hyphomicrobium sp. / Hyphomicrobium sp. X / Methylosinus trichosporium: (3S)-3-carboxy-3-hydroxypropanoyl-CoA -> acetyl-CoA + glyoxylate [Salem 1973]

Protein in Methylococcus capsulatus / Pseudomonas methanolica: studied in [Salem 1973]
Natural substrates and products in Methylococcus capsulatus / Pseudomonas methanolica: the enzyme may serve as a route to Gly during biosynthesis of purines and proteins [Salem 1973]
Substrates and products in Methylococcus capsulatus / Pseudomonas methanolica: (3S)-3-carboxy-3-hydroxypropanoyl-CoA -> acetyl-CoA + glyoxylate [Salem 1973]

Protein in Pseudomonas sp. MS: studied in [Salem 1973]
Natural substrates and products in Pseudomonas sp. MS: the specific activity of malyl-CoA lyase is severalfold higher when grown on C1 compounds than when grown on C2, C3 or C4 compounds [Salem 1973]
Substrates and products in Pseudomonas sp. MS: (3S)-3-carboxy-3-hydroxypropanoyl-CoA -> acetyl-CoA + glyoxylate [Salem 1973]

Protein in Methylobacterium hypolimneticum / Methylobacterium methanolicum: studied in [Lynch 1980]
Substrates and products in Methylobacterium hypolimneticum / Methylobacterium methanolicum: (3S)-3-carboxy-3-hydroxypropanoyl-CoA -> acetyl-CoA + glyoxylate [Lynch 1980]

Protein in Methylorubrum extorquens ATCC 14718 / DSM 1338 / JCM 2805 / NCIMB 9133 / AM1: studied in [Okubo 2010]
Substrates and products in Methylorubrum extorquens ATCC 14718 / DSM 1338 / JCM 2805 / NCIMB 9133 / AM1: beta-methylmalyl-CoA -> glyoxylate + propionyl-CoA [Okubo 2010]

References:
[Hersh 1973] Hersh, L.B. Malate adenosine triphosphate lyase. Separation of the reaction into a malate thiokinase and malyl coenzyme A lyase (1973), J. Biol. Chem., 248, 7295-7303.
[Tuboi 1965] Tuboi, S.; Kikuchi, G. Enzymic cleavage of malyl-coenzyme A into acetyl-coenzyme A and glyoxylic acid (1965), Biochim. Biophys. Acta, 96, 148-153.
[Fulton 1984] Fulton, G.L.; Nunn, D.N.; Lidstrom, M.E. Molecular cloning of a malyl coenzyme A lyase gene from Pseudomonas sp. strain AM1, a facultative methylotroph (1984), J. Bacteriol., 160, 718-723.
[Hacking 1974] Hacking, A.J.; Quayle, J.R. Purification and properties of malyl-coenzyme A lyase from Pseudomonas AM1 (1974), Biochem. J., 139, 399-405.
[Hersh 1974] Hersh, L.B. Malyl coenzyme A lyase. Mechanism of action as deduced by kinetic analysis (1974), J. Biol. Chem., 249, 5208-5212.
[Lynch 1980] Lynch, M.J.; Wopat, A.E.; O'Connor, M.L. Characterization of two new facultative methanotrophs (1980), Appl. Environ. Microbiol., 40, 400-407.
[Salem 1973] Salem, A.R.; Hacking, A.J.; Quayle, J.R. Cleavage of malyl-Coenzyme A into acetyl-Coenzyme A and glyoxylate by Pseudomonas AM1 and other C1-unit-utilizing bacteria (1973), Biochem. J., 136, 89-96.
[Salem 1974] Salem, A.R.; Hacking, A.J.; Quayle, J.R. Lack of malyl-CoA lyase in a mutant of Pseudomonas AM1 (1974), J. Gen. Microbiol., 81, 525-527.
[Hacking 1990] Hacking, A.J.; Quayle, J.R. Malyl-CoA lyase from Methylobacterium extorquens AM1 (1990), Methods Enzymol., 188, 379-391.
[Arps 1993] Arps, P.J.; Fulton, G.F.; Minnich, E.C.; Lidstrom, M.E. Genetics of serine pathway enzymes in Methylobacterium extorquens AM1: phosphoenolpyruvate carboxylase and malyl coenzyme A lyase (1993), J. Bacteriol., 175, 3776-3783.
[Herter 2001] Herter, S.; Farfsing, J.; Gad'On, N.; Rieder, C.; Eisenreich, W.; Bacher, A.; Fuchs, G. Autotrophic CO(2) fixation by Chloroflexus aurantiacus: study of glyoxylate formation and assimilation via the 3-hydroxypropionate cycle (2001), J. Bacteriol., 183, 4305-4316.
[Herter 2002] Herter, S.; Busch, A.; Fuchs, G. L-Malyl-coenzyme A lyase/beta-methylmalyl-coenzyme A lyase from Chloroflexus aurantiacus, a bifunctional enzyme involved in autotrophic CO(2) fixation (2002), J. Bacteriol., 184, 5999-6006.
[Meister 2005] Meister, M.; Saum, S.; Alber, B.E.; Fuchs, G. L-Malyl-coenzyme A/beta-methylmalyl-coenzyme A lyase is involved in acetate assimilation of the isocitrate lyase-negative bacterium Rhodobacter capsulatus (2005), J. Bacteriol., 187, 1415-1425.
[Erb 2010] Erb, T.J.; Frerichs-Revermann, L.; Fuchs, G.; Alber, B.E. The apparent malate synthase activity of Rhodobacter sphaeroides is due to two paralogous enzymes, (3S)-Malyl-coenzyme A (CoA)/{beta}-methylmalyl-CoA lyase and (3S)-Malyl-CoA thioesterase (2010), J. Bacteriol., 192, 1249-1258.
[Okubo 2010] Okubo, Y.; Yang, S.; Chistoserdova, L.; Lidstrom, M.E. Alternative route for glyoxylate consumption during growth on two-carbon compounds by Methylobacterium extorquens AM1 (2010), J. Bacteriol., 192, 1813-1823.
[Zarzycki 2013] Zarzycki, J.; Kerfeld, C.A. The crystal structures of the tri-functional Chloroflexus aurantiacus and bi-functional Rhodobacter sphaeroides malyl-CoA lyases and comparison with CitE-like superfamily enzymes and malate synthases (2013), BMC Struct. Biol., 13, 28.
[Gonzalez 2017] Gonzalez, J.M.; Marti-Arbona, R.; Chen, J.C.; Unkefer, C.J. Structure of Methylobacterium extorquens malyl-CoA lyase CoA-substrate binding correlates with domain shift (2017), Acta Crystallogr. Sect. F, 73, 79-85 .